MNXR165709: 4-methylphenol dehydrogenase (hydroxylating)

Reaction: 4 oxidized [azurin] + 4-methylphenol + H2O = 4 reduced [azurin] + 4-hydroxybenzaldehyde
Not balanced or not checked.
Compounds:
- oxidized [azurin] (MNXM1090233; rheaG:11034)
- 4-methylphenol (MNXM828; chebi:17847), C7H8O, charge 0, SMILES CC1=CC=C(O)C=C1
- H2O (WATER; mnx:WATER), H2O, charge 0, SMILES [H]O[H]
- reduced [azurin] (MNXM1090234; rheaG:11035)
- 4-hydroxybenzaldehyde (MNXM577; chebi:17597), C7H6O2, charge 0, SMILES O=CC1=CC=C(O)C=C1
EC numbers: 1.17.9.1 (4-methylphenol dehydrogenase (hydroxylating))

The same reaction in each source database:
- Rhea 15141: 4-methylphenol + 4 oxidized [azurin] + H2O = 4 reduced [azurin] + 4-hydroxybenzaldehyde + 4 H(+)
